# IGHV2-5
Organism: Homo sapiens
Identifier: P01817
Protein name: Immunoglobulin heavy variable 2-5

Regulation collected from pathway and interaction resources:
1. FOXP3 (Forkhead box protein P3) regulates transcription of IGHV2-5 [HTRIdb; PMID 20554955]

Intercellular roles and location: cell surface, ecm, extracellular, plasma membrane, secreted